MNXR129356: protein farnesyltransferase

Reaction: Farnesyl monophosphate (MNXM167732) + Protein cysteine (MNXM739088) = S-Farnesyl protein (MNXM732500) + phosphate (MNXM9)
Not balanced or not checked.
EC numbers: 2.5.1.58 (protein farnesyltransferase)

The same reaction in each source database:
- SABIO-RK 10010: Protein cysteine + Farnesyl monophosphate = Phosphate + S-Farnesyl protein
